# nrdAB-yfaE

Organism: Escherichia coli K-12 MG1655
Source: RegulonDB 14.5
Location: 2344865-2348768, forward strand
Promoter sequences: the transcription start is the capital letter

Genes in order:
1. nrdA (b2234): ribonucleoside-diphosphate reductase 1 subunit α
2. nrdB (b2235): ribonucleoside-diphosphate reductase 1 subunit β
3. yfaE (b2236): ferredoxin-like diferric-tyrosyl radical cofactor maintenance protein YfaE

Transcription units:
- yfaE. Weak evidence.
- nrdA, nrdB, yfaE, from promoter nrdAp (sigma70), start -110 from nrdA, sequence ttcctgagttatccacaaagttatgcacttgcaagagggtcattttcacactatcttgcaGtgaatcccaaacataccccc; activated by ArgP, Fis, CRP-cyclic-AMP, DnaA-ATP; repressed by DnaA-ATP, H-NS, NrdR-Zn2+ATP-dATP. Weak evidence, PMID 21338418, 8820648, 20487274, 40029022, 9819053, 21890697, 19656291, 23873909.
